(Gal)2(GlcNAc)2(S)1 (cpd21725) in ModelSEED biochemistry

KEGG G13033

Formed in:
- H2O + (Gal)2(GlcNAc)2(S)2 <=> Sulfate + (Gal)2(GlcNAc)2(S)1 (rxn39866)
Consumed in:
- H2O + (Gal)2(GlcNAc)2(S)1 <=> N-Acetyl-D-chondrosamine + (Gal)2(GlcNAc)1(S)1 (rxn31533)